Pathway figure: Production of malic acid can be increased by overexpressing enzymes in the rTCA pathway (yellow arrow), oTCA pathway (green arrow), glyoxylic acid pathway (dark green arrow), and one-step pathway (pink arrow)
Paper: Advancements in metabolic engineering: unlocking the potential of key organic acids for sustainable industrial applications. Tengfei Wang, et al. Front Bioeng Biotechnol. 2025;13(NA). PMC11933101, F3
Automatic matches of the figure's words to Homo sapiens gene names (unchecked): PAEP, PREP, PTPN22, PKIA, CS, MDH2, IZUMO1R, SARDH, SDHB, SORD, SDS

Caption: The production of malic acid can be increased by overexpressing enzymes in the rTCA pathway (yellow arrow), oTCA pathway (green arrow), glyoxylic acid pathway (dark green arrow), and one-step pathway (pink arrow). Genes that may inhibit or delete the metabolic flux are indicated by red arrows, while transmembrane transport is shown with dotted arrows. C4t318, C4-dicarboxylate transporter; mstC, glucose low-affinity transporter; hxkA, hexokinase A; pckA, phosphoenolpyruvate carboxykinase A; mdh, malate dehydrogenase
